Organism: Rattus norvegicus
Source: CORUM
Cell line: heart muscle
Purification: coimmunoprecipitation
Reference: PMID 15277200

Subunits (3):
- Kcna5 (potassium voltage-gated channel subfamily A member 5): Potassium voltage-gated channel subfamily A member 5
- Cav3 (caveolin 3): Caveolin-3
- Dlg1 (discs large MAGUK scaffold protein 1): Disks large homolog 1

Complex: Dlg1-Cav3-Kcna5 complex
The results show that a scaffolding complex containing Cav-3 and SAP97 can recruit Kv1.5 by means of multiple protein-protein interactions.
Synonyms: SAP97-Cav-3-Kv1.5 complex
Functions: protein complex assembly; plasma membrane; regulation of membrane potential; regulation of potassium ion transport
